Pathway figure: Network based systems biology approach to identify diseasome and comorbidity associations of Systemic Sclerosis with cancers
Paper: Network based systems biology approach to identify diseasome and comorbidity associations of Systemic Sclerosis with cancers. Md Khairul Islam, et al. Heliyon. 2022 Feb;8(2):e08892. PMC8841363, F2
Candidate Homo sapiens genes, from OCR of the figure and alias matching: SMTN, EDNRB, C1QC, C1QA, CD163, CXCL1, VSIG4, THBD, CXCL2, CXCL3, MSR1, CD14, G0S2, MRC1, CD93, IL6, MS4A4A, C1QB, JDP2, SMOX, ALDH2, ODC1, PAOX, ADI1, SMS, AGMAT, MTAP, AZIN2, ITGA10, TRIO, COL16A1, COL5A2, MMP11, COL6A3, COL12A1, COL10A1, PKIA, GOT1, SRM, AOC3, RNLS, SAT1, COL6A2, COL9A1, CPSF1, PYROXD2, NAV3, APIP, PKIB, RNPC3, AMD1, SAT2, PKIG

Caption: Cluster Network of enriched pathways of shared DEGs (differentially expressed genes) between Systemic Sclerosis and cancer. The most significant pathways that were associated with the selected pathologies and their network percentile coverage included. A) Pathways between SSc and LC are: Peptide ligand-binding receptors (0.74%), Class A1 (Rhodopsin-like receptors) (0.29%), GPCR ligand binding (0.29%), GPCR downstream signaling (0.13%), Collagen biosynthesis and modifying (10.15%), Assembly of collagen fibrils (7.14%), Metabolism of polyamines (5.34%), Amine Oxidase reactions (0.46%), and Spermine and spermidine degradation (0.38%). B) Pathways between SSc and Lk are: ATPase AAA core (1.1%), PID SYNDECAN 1 PATHWAY (0.54%), ACATATC, MIR-190 (0.19%) and TATCTGG, MIR-488 (0.15%), Metabolism of polyamines (2.27%). C) Pathways between SSc and Lp are: spermine and spermidine degradation (0.38%), Interconversion of polyamines (0.06%), Amine Oxidase reactions (0.0028%), Spermine (0.13%) and V$AR 03 (0.063%).
